EC 7.2.2.10: P-type Ca(2+) transporter

Reaction catalysed:
- Ca(2+)(in) + ATP + H2O = Ca(2+)(out) + ADP + phosphate + H(+)
Other names: Ca(2+)-transporting ATPase; calcium pump; calcium-translocating P-type ATPase
Comments:
- A P-type ATPase that undergoes covalent phosphorylation during the transport cycle.
- This enzyme family comprises three types of Ca(2+)-transporting enzymes that are found in the plasma membrane, the sarcoplasmic reticulum, in yeast, and in some bacteria.
- The enzymes from plasma membrane and from yeast have been shown to transport one ion per ATP hydrolyzed whereas those from the sarcoplasmic reticulum transport two ions per ATP hydrolyzed.
- In muscle cells Ca(2+) is transported from the cytosol into the sarcoplasmic reticulum.
- Formerly EC 3.6.3.8.
Class: Translocases (EC 7.-.-.-) > Catalysing the translocation of inorganic cations (EC 7.2.-.-) > Linked to the hydrolysis of a nucleoside triphosphate (EC 7.2.2.-)
Rhea reactions: Ca(2+)(in) + ATP + H2O = Ca(2+)(out) + ADP + phosphate + H(+) (RHEA:18105)
Cofactors recorded on its proteins: Mg(2+) (25)

Swiss-Prot proteins (97 in 42 organisms):
- Anopheles gambiae (African malaria mosquito): SERCA (Q7PPA5)
- Arabidopsis thaliana (Mouse-ear cress): ACA10 (Q9SZR1), ACA11 (Q9M2L4), ACA12 (Q9LY77), ACA13 (Q9LIK7), ACA1 (Q37145), ACA2 (O81108), ACA4 (O22218), ACA7 (O64806), ACA8 (Q9LF79), ACA9 (Q9LU41), ECA1 (P92939), ECA2 (O23087), ECA3 (Q9SY55), ECA4 (Q9XES1)
- Artemia franciscana (Brine shrimp) (Artemia sanfranciscana): P35316
- Aspergillus fumigatus (strain ATCC MYA-4609 / CBS 101355 / FGSC A1100 / Af293) (Neosartorya fumigata): pmrA (Q4WHC8), srcA (Q4WND5)
- Bacillus cereus (strain ATCC 10987 / NRS 248): BCE_0519 (Q73E41)
- Bacillus subtilis (strain 168): yloB (O34431)
- Bos taurus (Bovine): ATP2A1 (Q0VCY0), ATP2B4 (D3K0R6), ATP2C1 (P57709)
- Caenorhabditis elegans: mca-1 (G5EFR6)
- Canis lupus familiaris (Dog) (Canis familiaris): ATP2A2 (O46674)
- Chionoecetes opilio (Atlantic snow crab) (Cancer opilio): P86911
- Cryptococcus neoformans (strain H99 / ATCC 208821 / CBS 10515 / FGSC 9487) (Cryptococcus neoformans var. grubii serotype A): PMC1 (J9VQQ3)
- Danio rerio (Zebrafish) (Brachydanio rerio): atp2a2a (Q7ZW18)
- Dictyostelium discoideum (Social amoeba): patA (P54678)
- Drosophila melanogaster (Fruit fly): SERCA (P22700)
- Drosophila pseudoobscura pseudoobscura (Fruit fly): SERCA (Q292Q0)
- Felis catus (Cat) (Felis silvestris catus): ATP2A2 (Q00779)
- Gallus gallus (Chicken): ATP2A1 (P13585), ATP2A2 (Q03669), ATP2A3 (Q9YGL9), ATP2B1 (Q98SH2)
- Homo sapiens (Human): ATP2A1 (O14983), ATP2A2 (P16615), ATP2A3 (Q93084), ATP2B1 (P20020), ATP2B2 (Q01814), ATP2B3 (Q16720), ATP2B4 (P23634), ATP2C1 (P98194), ATP2C2 (O75185)
- Lactococcus lactis subsp. lactis (strain IL1403) (Streptococcus lactis): yoaB (Q9CFU9)
- Listeria monocytogenes serovar 1/2a (strain ATCC BAA-679 / EGD-e): lmo0841 (Q8Y8Q5)
- Makaira nigricans (Atlantic blue marlin): atp2a1 (P70083)
- Mus musculus (Mouse): Atp2a1 (Q8R429), Atp2a2 (O55143), Atp2a3 (Q64518), Atp2b1 (G5E829), Atp2b2 (Q9R0K7), Atp2b4 (Q6Q477), Atp2c1 (Q80XR2), Atp2c2 (A7L9Z8)
- Mycobacterium bovis (strain ATCC BAA-935 / AF2122/97): ctpE (P0A505)
- Mycobacterium tuberculosis (strain ATCC 25618 / H37Rv): ctpE (P9WPT1)
- Mycobacterium tuberculosis (strain CDC 1551 / Oshkosh): ctpE (P9WPT0)
- Mycolicibacterium smegmatis (strain ATCC 700084 / mc(2)155) (Mycobacterium smegmatis): ctpE (A0R3Y2)
- Myroides odoratus (Flavobacterium odoratum): cda (Q47910)
- Oreochromis mossambicus (Mozambique tilapia) (Tilapia mossambica): atp2b2 (P58165)
- Oryctolagus cuniculus (Rabbit): ATP2A1 (P04191), ATP2A2 (P20647), ATP2B1 (Q00804)
- Oryza sativa subsp. japonica (Rice): ACA10 (Q2QMX9), ACA1 (Q8RUN1), ACA3 (Q6ATV4), ACA5 (Q7X8B5), ACA6 (Q65X71), ACA7 (Q7XEK4), ACA8 (Q2RAS0), ACA9 (Q2QY12)
- Pelophylax lessonae (Pool frog) (Rana lessonae): ATP2A1 (Q92105)
- Plasmodium falciparum (isolate K1 / Thailand): ATP6 (Q08853)
- Pongo abelii (Sumatran orangutan) (Pongo pygmaeus abelii): ATP2C1 (Q5R5K5)
- Rattus norvegicus (Rat): Atp2a1 (Q64578), Atp2a2 (P11507), Atp2a3 (P18596), Atp2b1 (P11505), Atp2b2 (P11506), Atp2b3 (Q64568), Atp2b4 (Q64542), Atp2c1 (Q64566), Atp2c2 (Q8R4C1)
- Saccharomyces cerevisiae (strain ATCC 204508 / S288c) (Baker's yeast): PMR1 (P13586), PMC1 (P38929)
- Schizosaccharomyces pombe (strain 972 / ATCC 24843) (Fission yeast): pmr1 (O59868), pmc1 (Q9HDW7)
- Solanum lycopersicum (Tomato) (Lycopersicon esculentum): LCA1 (Q42883)
- Sus scrofa (Pig): ATP2A2 (P11607), ATP2A3 (O77696), ATP2B1 (P23220)
- Synechococcus elongatus (strain ATCC 33912 / PCC 7942 / FACHB-805) (Anacystis nidulans R2): pacL (P37278)
- Toxoplasma gondii (strain ATCC 50611 / Me49): SERCA (A0A125YIC2)
- Trypanosoma brucei brucei: TBA1 (P35315)
- Yarrowia lipolytica (strain CLIB 122 / E 150) (Yeast) (Candida lipolytica): PMR1 (O43108)
